Plant Extracts (part 6 of 6)
Rattus norvegicus, Comparative Toxicogenomics Database, MeSH D010936

- Plant Extracts inhibits the reaction [imidacloprid affects neutrophil homeostasis], in Blood (PMID 35398170)
- Plant Extracts inhibits the reaction [Acetic Acid results in increased nitric oxide biosynthetic process], in Colon (PMID 29518435)
- Plant Extracts inhibits the reaction [Cadmium Chloride results in increased nitric oxide biosynthetic process], in Kidney (PMID 25265456)
- Plant Extracts inhibits the reaction [Cadmium Chloride results in increased nitric oxide biosynthetic process], in Liver (PMID 25265456)
- Plant Extracts inhibits the reaction [[Diethylnitrosamine co-treated with Phenobarbital] results in increased nitric oxide biosynthetic process], in Liver (PMID 28414157)
- Plant Extracts results in decreased nitric oxide biosynthetic process, in Kidney (PMID 25640527)
- Plant Extracts inhibits the reaction [[Thiamethoxam affects nitric oxide metabolic process] which results in increased abundance of Nitric Oxide], in Serum (PMID 34181816)
- Plant Extracts inhibits the reaction [Acetic Acid results in increased nitrogen compound metabolic process], in Colon (PMID 35595039)
- Plant Extracts inhibits the reaction [[Acetic Acid results in increased nitrogen compound metabolic process] which results in increased abundance of Nitrogen Oxides], in Colon (PMID 35595039)
- Plant Extracts inhibits the reaction [cobaltous chloride results in increased norepinephrine metabolic process], in Brain (PMID 30551423)
- Plant Extracts inhibits the reaction [[cobaltous chloride results in increased norepinephrine metabolic process] which results in decreased abundance of Norepinephrine], in Hippocampus (PMID 30551423)
- [Plant Extracts results in increased abundance of Dronabinol] inhibits the reaction [[Reserpine affects norepinephrine metabolic process] which results in decreased abundance of Norepinephrine], in Hippocampus (PMID 28212939)
- Plant Extracts results in increased norepinephrine metabolic process, in Brain (PMID 30551423)
- [Plant Extracts results in increased norepinephrine metabolic process] which results in increased abundance of Norepinephrine, in Brain (PMID 30551423)
- Plant Extracts inhibits the reaction [imidacloprid results in decreased phagocytosis], in Neutrophils (PMID 35398170)
- Plant Extracts inhibits the reaction [[Carbaryl co-treated with Malathion] results in decreased platelet formation], in Blood (PMID 27214522)
- Plant Extracts inhibits the reaction [Malathion results in decreased platelet formation], in Blood (PMID 27214522)
- Plant Extracts inhibits the reaction [Cisplatin results in increased positive regulation of apoptotic DNA fragmentation], in Kidney (PMID 25640527)
- Plant Extracts inhibits the reaction [Cyclophosphamide results in increased positive regulation of apoptotic DNA fragmentation], in Testis (PMID 25446862)
- Plant Extracts inhibits the reaction [Fructose results in increased positive regulation of apoptotic DNA fragmentation], in Heart Ventricles (PMID 33475235)
- Plant Extracts inhibits the reaction [Chlorpyrifos results in increased positive regulation of apoptotic process], in Testis (PMID 31823260)
- Plant Extracts inhibits the reaction [Cisplatin results in decreased positive regulation of ATP-dependent activity], in Kidney (PMID 25640527)
- Plant Extracts results in increased positive regulation of ATP-dependent activity, in Kidney (PMID 25640527)
- Plant Extracts inhibits the reaction [Carbofuran results in increased positive regulation of cell size], in Erythrocytes (PMID 34264070)
- Plant Extracts inhibits the reaction [Acetic Acid results in increased positive regulation of cellular extravasation], in Colon, Leukocytes (PMID 35595039)
- Plant Extracts inhibits the reaction [Carbofuran results in increased positive regulation of cellular extravasation], in Liver, Leukocytes (PMID 34264070)
- Plant Extracts inhibits the reaction [Acetic Acid results in increased positive regulation of cellular response to oxidative stress], in Colon (PMID 35595039)
- Plant Extracts inhibits the reaction [Sodium Nitrite results in increased positive regulation of cholesterol biosynthetic process], in Blood, Serum (PMID 25183945)
- Plant Extracts inhibits the reaction [Dimethylnitrosamine affects positive regulation of collagen biosynthetic process], in Liver (PMID 23485615)
- Plant Extracts inhibits the reaction [Acrolein promotes the reaction [Isoproterenol results in increased positive regulation of cytolysis]], in Myocytes, Cardiac (PMID 29414845)
- Plant Extracts inhibits the reaction [[Dietary Fats co-treated with Streptozocin] results in increased positive regulation of feeding behavior] (PMID 29614383)
- Plant Extracts inhibits the reaction [aroclor 1260 results in decreased positive regulation of glutathione peroxidase activity], in Testis (PMID 27581792)
- Plant Extracts inhibits the reaction [barium chloride results in decreased positive regulation of glutathione peroxidase activity], in Liver (PMID 26732703)
- Plant Extracts inhibits the reaction [Cisplatin results in decreased positive regulation of glutathione peroxidase activity], in Kidney (PMID 25640527)
- Plant Extracts inhibits the reaction [Cyclophosphamide results in decreased positive regulation of glutathione peroxidase activity], in Testis (PMID 25446862)
- Plant Extracts inhibits the reaction [Ethanol results in decreased positive regulation of glutathione peroxidase activity], in Myocytes, Cardiac (PMID 24296114)
- Plant Extracts results in decreased positive regulation of glutathione peroxidase activity, in Kidney (PMID 25640527)
- Plant Extracts results in increased positive regulation of glutathione peroxidase activity, in Testis (PMID 30578656)
- Plant Extracts inhibits the reaction [aroclor 1260 results in increased positive regulation of hydrogen peroxide biosynthetic process], in Testis (PMID 27581792)
- Plant Extracts inhibits the reaction [barium chloride results in increased positive regulation of hydrogen peroxide biosynthetic process], in Liver (PMID 26732703)
- Plant Extracts inhibits the reaction [[Fenitrothion co-treated with Potassium Dichromate] results in increased positive regulation of hydrogen peroxide biosynthetic process], in Testis (PMID 30578656)
- Plant Extracts inhibits the reaction [Fenitrothion results in increased positive regulation of hydrogen peroxide biosynthetic process], in Testis (PMID 30578656)
- Plant Extracts inhibits the reaction [Potassium Dichromate results in increased positive regulation of hydrogen peroxide biosynthetic process], in Testis (PMID 30578656)
- Plant Extracts inhibits the reaction [6-hydroxy-5-((p- sulfophenyl)azo)-2-naphthalenesulfonic acid disodium salt results in increased positive regulation of lipid biosynthetic process], in Blood, Serum (PMID 25183945)
- Plant Extracts inhibits the reaction [Sodium Nitrite results in increased positive regulation of lipid biosynthetic process], in Blood, Serum (PMID 25183945)
- Plant Extracts inhibits the reaction [Ethanol results in increased positive regulation of lipid storage], in Liver (PMID 27795452)
- Plant Extracts inhibits the reaction [Acrolein promotes the reaction [Isoproterenol results in increased positive regulation of macrophage chemotaxis]], in Heart (PMID 29414845)
- Plant Extracts inhibits the reaction [Dietary Fats results in increased positive regulation of NAD(P)H oxidase activity], in Liver (PMID 30643537)
- Plant Extracts inhibits the reaction [fipronil results in increased positive regulation of neuron death], in Hippocampus (PMID 30777931)
- Plant Extracts inhibits the reaction [fipronil results in increased positive regulation of neuron death], in Neocortex (PMID 30777931)
- Plant Extracts inhibits the reaction [Cyclophosphamide results in increased positive regulation of neutrophil extravasation], in Lung (PMID 25451569)
- Plant Extracts inhibits the reaction [Lipopolysaccharides results in increased positive regulation of NF-kappaB transcription factor activity], in Astrocytes, Cell Line (PMID 27166148)
- Plant Extracts inhibits the reaction [Chlorpyrifos results in increased positive regulation of nitric oxide biosynthetic process], in Testis (PMID 31823260)
- Plant Extracts inhibits the reaction [Cisplatin results in increased positive regulation of nitric oxide biosynthetic process], in Kidney (PMID 25640527)
- Plant Extracts inhibits the reaction [Isoproterenol results in increased positive regulation of nitric oxide biosynthetic process], in Heart (PMID 23872883)
- Plant Extracts inhibits the reaction [[Isoproterenol results in increased positive regulation of nitric oxide biosynthetic process] which results in increased abundance of Nitric Oxide], in Heart (PMID 23872883)
- Plant Extracts inhibits the reaction [sodium arsenite results in increased positive regulation of nitric oxide biosynthetic process], in Liver (PMID 26085057)
- [Sodium Selenite co-treated with Plant Extracts] inhibits the reaction [sodium arsenite results in increased positive regulation of nitric oxide biosynthetic process], in Liver (PMID 26085057)
- Plant Extracts results in increased positive regulation of phosphatase activity, in Testis (PMID 30578656)
- Plant Extracts results in increased positive regulation of progesterone secretion, in Serum (PMID 29777495)
- Plant Extracts inhibits the reaction [2,2'-azobis(2-amidinopropane) results in increased positive regulation of reactive oxygen species biosynthetic process], in Brain, Subcellular Fractions (PMID 26785345)
- Plant Extracts inhibits the reaction [2,2'-azobis(2-amidinopropane) results in increased positive regulation of reactive oxygen species biosynthetic process], in Liver, Subcellular Fractions (PMID 26785345)
- Plant Extracts inhibits the reaction [Acrolein results in increased positive regulation of response to drug], in Myocytes, Cardiac (PMID 29414845)
- Plant Extracts inhibits the reaction [[Acrolein results in increased positive regulation of response to drug] which results in increased susceptibility to Isoproterenol], in Myocytes, Cardiac (PMID 29414845)
- Plant Extracts inhibits the reaction [Dietary Fats results in increased positive regulation of superoxide anion generation], in Liver (PMID 30643537)
- Plant Extracts inhibits the reaction [aroclor 1260 results in decreased positive regulation of superoxide dismutase activity], in Testis (PMID 27581792)
- Plant Extracts inhibits the reaction [Cisplatin results in decreased positive regulation of superoxide dismutase activity], in Kidney (PMID 25640527)
- Plant Extracts inhibits the reaction [Cyclophosphamide results in increased positive regulation of superoxide dismutase activity], in Lung (PMID 25451569)
- Plant Extracts inhibits the reaction [Ethanol results in decreased positive regulation of superoxide dismutase activity], in Myocytes, Cardiac (PMID 24296114)
- Plant Extracts inhibits the reaction [Isoproterenol results in decreased positive regulation of superoxide dismutase activity], in Heart (PMID 23872883)
- Plant Extracts results in increased positive regulation of superoxide dismutase activity, in Kidney (PMID 25640527)
- Plant Extracts results in increased positive regulation of superoxide dismutase activity, in Testis (PMID 30578656)
- Plant Extracts results in increased positive regulation of superoxide dismutase activity, in Hippocampus (PMID 30551423)
- Plant Extracts inhibits the reaction [aroclor 1260 results in decreased positive regulation of testosterone secretion], in Serum (PMID 27581792)
- Plant Extracts inhibits the reaction [Cyclophosphamide results in decreased positive regulation of testosterone secretion], in Testis (PMID 25446862)
- Plant Extracts results in increased positive regulation of testosterone secretion, in Serum (PMID 29777495, 30578656)
- Plant Extracts results in increased positive regulation of transferase activity, in Testis (PMID 30578656)
- [Plant Extracts results in increased positive regulation of transferase activity] which results in increased transaminase activity, in Testis (PMID 30578656)
- Plant Extracts inhibits the reaction [Sodium Nitrite results in increased positive regulation of triglyceride biosynthetic process], in Blood, Serum (PMID 25183945)
- Plant Extracts inhibits the reaction [Dimethylnitrosamine affects positive regulation of tumor necrosis factor production], in Liver (PMID 23485615)
- Plant Extracts inhibits the reaction [Streptozocin results in increased protein modification process], in Blood (PMID 26616445)
- Plant Extracts inhibits the reaction [2,2'-azobis(2-amidinopropane) results in increased protein oxidation], in Brain, Subcellular Fractions (PMID 26785345)
- Plant Extracts inhibits the reaction [2,2'-azobis(2-amidinopropane) results in increased protein oxidation], in Liver, Subcellular Fractions (PMID 26785345)
- Plant Extracts inhibits the reaction [barium chloride results in increased protein oxidation], in Liver (PMID 26732703)
- Plant Extracts inhibits the reaction [Ethanol results in increased protein oxidation], in Myocytes, Cardiac (PMID 24296114)
- Plant Extracts inhibits the reaction [Streptozocin results in increased protein oxidation], in Pancreas, Cell Line, Mitochondria (PMID 21799698)
- Plant Extracts results in decreased protein oxidation, in Stomach (PMID 30654098)
- Plant Extracts results in decreased protein oxidation, in Intestine, Small (PMID 30654098)
- Plant Extracts results in decreased protein oxidation, in Kidney (PMID 30654098)
- Plant Extracts results in decreased protein oxidation, in Brain (PMID 30654098)
- [Sodium Selenite co-treated with Plant Extracts] inhibits the reaction [sodium arsenite results in increased protein oxidation], in Liver (PMID 26085057)
- Plant Extracts results in decreased purine ribonucleoside triphosphate catabolic process, in Brain (PMID 27450719)
- [Plant Extracts results in decreased purine ribonucleoside triphosphate catabolic process] which results in decreased hydrolysis of Adenosine Diphosphate, in Brain (PMID 27450719)
- [Plant Extracts results in decreased purine ribonucleoside triphosphate catabolic process] which results in decreased hydrolysis of Adenosine Triphosphate, in Brain (PMID 27450719)
- Plant Extracts results in decreased purine ribonucleotide catabolic process, in Brain (PMID 27450719)
- [Plant Extracts results in decreased purine ribonucleotide catabolic process] which results in decreased hydrolysis of Adenosine Monophosphate, in Brain (PMID 27450719)
- Plant Extracts inhibits the reaction [Streptozocin results in increased reactive oxygen species biosynthetic process], in Pancreas, Cell Line (PMID 21799698)
- Plant Extracts affects regulation of alkaline phosphatase activity, in Brain (PMID 27450719)
- Phentolamine inhibits the reaction [Plant Extracts results in decreased regulation of blood pressure], in Blood Vessels (PMID 15740887)
- Plant Extracts inhibits the reaction [Isoproterenol results in decreased regulation of blood pressure], in Cardiovascular System (PMID 21469598)
- Plant Extracts results in decreased regulation of blood pressure, in Cardiovascular System (PMID 16150466)
- Plant Extracts results in decreased regulation of blood pressure, in Blood Vessels (PMID 15740887)
- Plant Extracts results in increased regulation of blood pressure, in Blood Vessels (PMID 15740887)
- Plant Extracts inhibits the reaction [Isoproterenol results in decreased regulation of heart rate], in Heart (PMID 21469598)
- Plant Extracts results in decreased regulation of heart rate, in Cardiovascular System (PMID 16150466)
- Plant Extracts inhibits the reaction [Streptozocin affects regulation of mitochondrial membrane potential], in Pancreas, Cell Line, Mitochondria (PMID 21799698)
- Plant Extracts affects regulation of P-type sodium:potassium-exchanging transporter activity, in Brain (PMID 27450719)
- Plant Extracts inhibits the reaction [Streptozocin results in increased release of cytochrome c from mitochondria], in Pancreas, Cell Line, Mitochondria (PMID 21799698)
- Plant Extracts results in increased response to insulin, in Muscle, Skeletal (PMID 24140466)
- Plant Extracts inhibits the reaction [Azathioprine results in increased response to oxidative stress], in Liver (PMID 15878355)
- Plant Extracts inhibits the reaction [Dimethylnitrosamine affects response to oxidative stress], in Liver (PMID 23485615)
- Plant Extracts inhibits the reaction [Isoproterenol results in increased response to oxidative stress], in Myocardium (PMID 21191138)
- Plant Extracts inhibits the reaction [Isoproterenol results in increased response to oxidative stress] (PMID 21469598)
- Plant Extracts inhibits the reaction [Reserpine results in increased response to oxidative stress], in Brain (PMID 16444668, 19761039, 20628966)
- Plant Extracts inhibits the reaction [Streptozocin results in increased response to oxidative stress], in Pancreas (PMID 15720789)
- Plant Extracts inhibits the reaction [Streptozocin results in increased response to oxidative stress] (PMID 24140466)
- Plant Extracts results in increased sequestering of copper ion, in Brain (PMID 27450719)
- Plant Extracts results in increased sequestering of iron ion, in Brain (PMID 27450719)
- Plant Extracts inhibits the reaction [cobaltous chloride results in increased serotonin metabolic process], in Brain (PMID 30551423)
- Plant Extracts inhibits the reaction [[cobaltous chloride results in increased serotonin metabolic process] which results in decreased abundance of Serotonin], in Hippocampus (PMID 30551423)
- Plant Extracts results in increased serotonin metabolic process, in Brain (PMID 30551423)
- [Plant Extracts results in increased serotonin metabolic process] which results in increased abundance of Serotonin, in Brain (PMID 30551423)
- Plant Extracts inhibits the reaction [Ketamine results in decreased social behavior], in Nervous System (PMID 24096536)
- Plant Extracts inhibits the reaction [aroclor 1260 results in decreased spermatogenesis], in Testis (PMID 27581792)
- Plant Extracts inhibits the reaction [[Fenitrothion co-treated with Potassium Dichromate] results in decreased spermatogenesis], in Testis (PMID 30578656)
- Plant Extracts inhibits the reaction [Fenitrothion results in decreased spermatogenesis], in Testis (PMID 30578656)
- Plant Extracts inhibits the reaction [Potassium Dichromate results in decreased spermatogenesis], in Testis (PMID 30578656)
- Plant Extracts inhibits the reaction [Streptozocin results in decreased succinate dehydrogenase activity], in Pancreas, Cell Line, Mitochondria (PMID 21799698)
- Plant Extracts results in increased sulfotransferase activity, in Plasma (PMID 31059744)
- Plant Extracts inhibits the reaction [Oxaliplatin results in increased superoxide anion generation], in Cerebral Cortex, Astrocytes, Cells, Cultured (PMID 30254294)
- [Dietary Fats co-treated with Streptozocin co-treated with Plant Extracts] affects superoxide dismutase activity, in Liver (PMID 21439094)
- Plant Extracts inhibits the reaction [Acetic Acid results in decreased superoxide dismutase activity], in Colon (PMID 29518435)
- Plant Extracts inhibits the reaction [Arsenic results in decreased superoxide dismutase activity], in Serum (PMID 30324125)
- Plant Extracts inhibits the reaction [Cadmium Chloride results in decreased superoxide dismutase activity], in Liver (PMID 23961183)
- Plant Extracts inhibits the reaction [Carbofuran results in decreased superoxide dismutase activity], in Liver (PMID 31334637, 31696704)
- Plant Extracts inhibits the reaction [Creosote results in decreased superoxide dismutase activity], in Liver (PMID 25044495)
- Plant Extracts inhibits the reaction [decamethrin results in decreased superoxide dismutase activity], in Liver (PMID 28595958)
- Plant Extracts inhibits the reaction [decamethrin results in decreased superoxide dismutase activity], in Kidney (PMID 28595958)
- Plant Extracts inhibits the reaction [[Diethylnitrosamine co-treated with Carbon Tetrachloride] results in decreased superoxide dismutase activity], in Liver (PMID 29923357)
- Plant Extracts inhibits the reaction [[Diethylnitrosamine co-treated with Phenobarbital] results in decreased superoxide dismutase activity], in Liver (PMID 28414157)
- Plant Extracts inhibits the reaction [Diethylnitrosamine results in decreased superoxide dismutase activity], in Liver (PMID 28804948)
- Plant Extracts inhibits the reaction [fipronil results in decreased superoxide dismutase activity], in Liver (PMID 32651782)
- Plant Extracts inhibits the reaction [fipronil results in decreased superoxide dismutase activity], in Kidney (PMID 32651782)
- Plant Extracts inhibits the reaction [Smoke results in decreased superoxide dismutase activity], in Brain (PMID 24257033)
- Plant Extracts inhibits the reaction [Smoke results in decreased superoxide dismutase activity], in Liver (PMID 24257033)
- Plant Extracts inhibits the reaction [Smoke results in decreased superoxide dismutase activity], in Lung (PMID 24257033)
- Plant Extracts inhibits the reaction [sodium arsenite results in decreased superoxide dismutase activity], in Liver (PMID 29736388)
- Plant Extracts inhibits the reaction [Thiamethoxam results in decreased superoxide dismutase activity], in Testis (PMID 34181816)
- Plant Extracts inhibits the reaction [Streptozocin results in decreased swimming behavior] (PMID 25037167)
- Plant Extracts inhibits the reaction [[Thiamethoxam affects testosterone biosynthetic process] which results in decreased abundance of Testosterone], in Serum (PMID 34181816)
- [Plant Extracts co-treated with glimepiride] inhibits the reaction [Streptozocin results in increased triglyceride biosynthetic process], in Plasma (PMID 26721197)
- Plant Extracts inhibits the reaction [Carbofuran results in increased triglyceride biosynthetic process], in Serum (PMID 31334637, 31696704)
- Plant Extracts inhibits the reaction [[Dietary Fats co-treated with Streptozocin] results in increased triglyceride biosynthetic process], in Plasma (PMID 29614383)
- Plant Extracts inhibits the reaction [Dietary Fats results in increased triglyceride biosynthetic process], in Liver (PMID 23365609)
- Plant Extracts inhibits the reaction [Diethylnitrosamine results in increased triglyceride biosynthetic process], in Serum (PMID 28804948)
- Plant Extracts inhibits the reaction [sodium arsenite results in increased triglyceride biosynthetic process], in Serum (PMID 29736388)
- Plant Extracts inhibits the reaction [Streptozocin results in increased triglyceride biosynthetic process], in Plasma (PMID 26721197)
- Plant Extracts inhibits the reaction [Streptozocin results in increased triglyceride biosynthetic process], in Serum (PMID 26616445, 27038876)
- Plant Extracts affects triglyceride homeostasis, in Serum (PMID 23306787)
- Plant Extracts inhibits the reaction [Carbofuran results in decreased triglyceride homeostasis], in Serum (PMID 34264070)
- Plant Extracts inhibits the reaction [[Carbofuran results in decreased triglyceride homeostasis] which results in increased abundance of Triglycerides], in Serum (PMID 34264070)
- Plant Extracts inhibits the reaction [Carbon Tetrachloride results in decreased triglyceride homeostasis], in Liver (PMID 29129047)
- Plant Extracts inhibits the reaction [[Carbon Tetrachloride results in decreased triglyceride homeostasis] which results in increased abundance of Triglycerides], in Liver (PMID 29129047)
- Plant Extracts inhibits the reaction [Dietary Fats results in decreased triglyceride homeostasis], in Serum (PMID 30643537)
- Plant Extracts inhibits the reaction [Dietary Fats results in decreased triglyceride homeostasis], in Liver (PMID 30643537)
- Plant Extracts inhibits the reaction [[Dietary Fats results in decreased triglyceride homeostasis] which results in increased abundance of Triglycerides], in Serum (PMID 30643537)
- Plant Extracts inhibits the reaction [[Dietary Fats results in decreased triglyceride homeostasis] which results in increased abundance of Triglycerides], in Liver (PMID 30643537)
- Plant Extracts inhibits the reaction [Ethanol results in decreased triglyceride homeostasis], in Plasma (PMID 27795452)
- Plant Extracts inhibits the reaction [Ethanol results in decreased triglyceride homeostasis], in Liver (PMID 27795452)
- Plant Extracts inhibits the reaction [[Ethanol results in decreased triglyceride homeostasis] which results in increased abundance of Triglycerides], in Plasma (PMID 27795452)
- Plant Extracts inhibits the reaction [[Ethanol results in decreased triglyceride homeostasis] which results in increased abundance of Triglycerides], in Liver (PMID 27795452)
- Plant Extracts inhibits the reaction [[[Streptozocin co-treated with Coconut Oil co-treated with Cholesterol] affects triglyceride metabolic process] which results in increased abundance of Triglycerides], in Plasma (PMID 31877369)
- Plant Extracts inhibits the reaction [decamethrin affects urate metabolic process], in Serum (PMID 28595958)
- Plant Extracts inhibits the reaction [[Dietary Fats co-treated with Streptozocin] results in increased urea cycle], in Serum (PMID 29614383)
- Plant Extracts results in decreased urea cycle, in Plasma (PMID 31059744)
- Plant Extracts inhibits the reaction [[fipronil affects urea metabolic process] which results in increased abundance of Urea], in Serum (PMID 32651782)
- Plant Extracts inhibits the reaction [[[Streptozocin co-treated with Dietary Fats] affects urea metabolic process] which results in increased abundance of Urea], in Serum (PMID 34922902)
- Plant Extracts inhibits the reaction [decamethrin results in increased vacuole organization], in Liver, Hepatocytes, Cytoplasm (PMID 28595958)
- Glyburide inhibits the reaction [Plant Extracts inhibits the reaction [Phenylephrine results in increased vasoconstriction]], in Aorta, Thoracic (PMID 15950416)
- Methylene Blue inhibits the reaction [Plant Extracts inhibits the reaction [Phenylephrine results in increased vasoconstriction]], in Aorta, Thoracic (PMID 15950416)
- [Plant Extracts co-treated with Potassium deficiency] inhibits the reaction [Phenylephrine deficiency results in increased vasoconstriction], in Aorta, Thoracic (PMID 15950416)
- Plant Extracts inhibits the reaction [Phenylephrine results in increased vasoconstriction], in Aorta, Thoracic (PMID 15950416)
